Organism: Homo sapiens
Location: Membrane; Multi-pass membrane protein (Potential)
General function: Amino acid transport and metabolism
Specific function: Putative sodium-dependent amino acid/proton antiporter
Domains: Aa_trans (PF01490)

## Associated metabolites
Sodium

## References
PMID 15616553

Protein: Putative sodium-coupled neutral amino acid transporter 8 (gene SLC38A8, UniProt A6NNN8, HMDBP09070, locus 16q23.3)